# Plekha5, pleckstrin homology domain containing, family A member 5 (Mus musculus)

Lipid-related gene in the LIPID MAPS Proteome Database (LMP006151). Gene ID 109135. UniProt Q6ZPK1.

Synonyms: 2810431N21Rik; AI428202; AK129423; AMH-Cre; Ayu21-9; Gt(pU21)9Imeg; Pepp2; Tg(AMH-cre)1Flor
Map Location: 6 G2 6
Similarity: Contains 1 PH domain.
GO function: phosphatidylinositol-3,5-bisphosphate binding (IDA); phosphatidylinositol-3-phosphate binding (IDA); phosphatidylinositol-4-phosphate binding (IDA); phosphatidylinositol-5-phosphate binding (IDA)
GO process: reproductive system development (IGI)
GO component: cytosol (IDA); membrane (IEA)
Domains: Pleckstrin homology domain; Pleckstrin homology-like domain; WW domain